ATP6AP1-DT (Homo sapiens): relations recorded in Comparative Toxicogenomics Database

ATP6AP1-DT is affected by 17beta-estradiol [PMID 31614463]; aristolochic acid A [PMID 33212167]; benzo[a]pyrene [PMID 32234424].